Pathway figure: Bombesin-drug conjugates in targeted therapy for small cell lung cancer
Paper: Bombesin-drug conjugates in targeted therapy for small cell lung cancer. Yichi Zhang, et al. Am J Cancer Res. 2022;12(3):927-937. PMC8984889, F1

Caption: Bn-ligand binds to G-Protein coupled receptor to activate downstream PKC and PI3K pathways. Bn-ligand (in yellow) binding causes activation of the G-protein coupled receptor (multicolored seven-transmembrane structure) and the amplification of downstream PKC (in orange) pathway via PLC (in red) and the calcium-regulated PI3K pathways (in blue).
